oxamyl
Rattus norvegicus, Comparative Toxicogenomics Database, MeSH C011960

Oxamyl results in decreased activity of protein:
- Ache (PMID 19934164)

Interactions in context:
- [Carbaryl co-treated with Propoxur co-treated with Methiocarb co-treated with Methomyl co-treated with formetanate co-treated with oxamyl co-treated with Carbofuran] affects the activity of BCHE protein (PMID 22649187)
- [Calcium results in increased activity of PON1 protein] which affects the susceptibility to oxamyl (PMID 27132127)
- [Egtazic Acid results in decreased activity of PON1 protein] which affects the susceptibility to oxamyl (PMID 27132127)
